Organism: Ruegeria sp. (strain TM1040) (Silicibacter sp.)

Sub-pathway: XMP from xanthine
Step 1 of 1: Xanthine-guanine phosphoribosyltransferase, gene gpt (TM1040_1146), UniProt Q1GHI7, EC 2.4.2.-, 2.4.2.22
  guanine + 5-phospho-alpha-D-ribose 1-diphosphate => GMP + diphosphate [RHEA:25424]
  xanthine + 5-phospho-alpha-D-ribose 1-diphosphate => XMP + diphosphate [RHEA:10800]
  hypoxanthine + 5-phospho-alpha-D-ribose 1-diphosphate => IMP + diphosphate [RHEA:17973]
  Cofactors: Mg(2+)
  Location: Cell inner membrane; Peripheral membrane protein
  Function: Purine salvage pathway enzyme that catalyzes the transfer of the ribosyl-5-phosphate group from 5-phospho-alpha-D-ribose 1-diphosphate (PRPP) to the N9 position of the 6-oxopurines guanine and xanthine to form the corresponding ribonucleotides GMP (guanosine 5'-monophosphate) and XMP (xanthosine 5'-monophosphate), with the release of PPi. To a lesser extent, also acts on hypoxanthine.
  Evidence for the pathway: by sequence model

Pathway: XMP biosynthesis via salvage pathway (purine metabolism) in Ruegeria sp. (strain TM1040) (Silicibacter sp.).
